EC 2.4.1.222: O-fucosylpeptide 3-beta-N-acetylglucosaminyltransferase (BRENDA) (part 1 of 2)
Reaction: transfers a beta-D-GlcNAc residue from UDP-D-GlcNAc to the fucose residue of a fucosylated protein acceptor
Class: Transferases > Glycosyltransferases > Hexosyltransferases
Synonyms: acetylglucosaminylferase, uridine diphosphoacetylglucosamine:fucosyglycoprotein beta1-3-, beta-1,3-N-acetyl-glucosaminyltransferase, beta-1,3-N-acetylglucosaminyltransferase, beta1,3-acetylglucosaminyltransferase, beta1,3-N-acetylglucosaminyltransferase, beta1,3-N-acetylglucosaminyltransferase-2, beta1,3-N-acetylglusoaminyltransferase, Dfng, FNG, Fringe, fringe beta1,3 N-acetylglucosaminyltransferase, fringe glycosyltransferase, Fringe O-fucose-beta1,3-N-acetylglucosaminyltransferase, Fringe protein, glycosyltransferase Fringe, LFNG, Lunatic Fringe, lunatic fringe glycosyltransferase, Maniac Fringe, Manic fringe, manic fringe glycosyltransferase, MFng, N-acetylglucosaminyltransferase, O-fucose-beta1,3-N-acetylglucosaminyltransferase, O-fucosylpeptide beta-1,3-N-acetylglucosaminyltransferase, O-fucosylpeptide-3-beta-N-acetylglucosaminyltransferase, Radical Fringe, radical fringe glycosyltransferase, Rfng, UDP-acetylglucosamine:fucosylglycoprotein, UDP-GlcNAc:fucose beta1,3 N-acetylglucosaminyltransferase, UDP-glucose:O-linked fucose beta1,3-glucosyltransferase
KEGG pathways: Other types of O-glycan biosynthesis

Moloney, D.J.; Panin, V.M.; Johnston, S.H.; Chen, J.; Shao, U.; Wilson, R.; Wang, Y.; Stanley, P.; Irvine, K.D.; Haltwanger, R.S.; Vogt, T.F. Fringe is a glycosyltransferase that modifies Notch (2000), Nature, 406, 369-375.
Organisms: Drosophila melanogaster, Mammalia
Reaction and mechanism: UDP-beta-D-GlcNAc + PCQNGGS(O-beta-L-fucosyl)-CKDQL = UDP + PCQNGGS(O-D-GlcNAcbeta(1-3)-L-Fucbeta)-CKDQL (GlcNAc-transfer activity of Fringe is essential for it to modulate Notch signalling) [Drosophila melanogaster]
Substrates and products: epidermal growth factor-like sequence repeats-O-fucose + UDP-GlcNAc -> ? (Drosophila Fringe, Lunic Fringe, Manic Fringe) [Drosophila melanogaster, Mammalia]; further substrate: recombinant epidermal growth factor repeat from the serum protein factor VII modified with O-linked fucose [Drosophila melanogaster, Mammalia]; no substrates: p-nitrophenyl-galactose, p-nitrophenyl-glucose [Drosophila melanogaster, Mammalia]; O-linked fucose on the epidermal growth factor-like sequence repeats of Notch + GlcNAc -> GlcNAc-beta-1,3-fucitol-Notch [Drosophila melanogaster]; O-linked fucose on the epidermal growth factor-like sequence repeats of Notch + GlcNAc -> GlcNAc-beta-1,3-fucitol-Notch (endogenous Notch1, Manic Fringe) [Mammalia]; p-nitrophenyl-alpha-L-fucose + UDP-GlcNAc -> GlcNAc-beta-1,3-fucitol + p-nitrophenol + UDP (p-nitrophenyl-alpha-L-fucose structurally mimics O-linked fucose, Lunic Fringe, Manic Fringe, Drosophila Fringe) [Drosophila melanogaster, Mammalia]; UDP-beta-D-GlcNAc + fucosyl-protein -> UDP + O-beta-D-GlcNAc-fucosyl-protein [Drosophila melanogaster, Mammalia]
Metals and ions: Manganese [Drosophila melanogaster, Mammalia]
Specific activity: Lunic Fringe has a higher specific activity than either Drosophila Fringe and Manic Fringe [Drosophila melanogaster, Mammalia]
Temperature optimum: 37 °C (enzyme assay) [Drosophila melanogaster, Mammalia]
Cloning: expressed in Drosophila S2 cells [Drosophila melanogaster]; Lunatic Fringe and Manic Fringe expressed in Chinese hamster ovary Lec1 cells [Mammalia]

Bruckner, K.; Perez, L.; Clausen, H.; Cohen, S. Glycosyltransferase activity of Fringe modulates Notch-Delta interactions (2000), Nature, 406, 411-415.
Organisms: Drosophila melanogaster
Reaction and mechanism: UDP-beta-D-GlcNAc + PCQNGGS(O-beta-L-fucosyl)-CKDQL = UDP + PCQNGGS(O-D-GlcNAcbeta(1-3)-L-Fucbeta)-CKDQL (co-expressing of Notch and Fringe in Drosophila SL2 cells results in an increase of binding of ligand Delta to Notch)
Substrates and products: L-fucose + GlcNAc -> GlcNAc-beta-1,3-fucitol; UDP-beta-D-GlcNAc + fucosyl-protein -> UDP + O-beta-D-GlcNAc-fucosyl-protein
Localisation: microsome (microsomal fraction enriched for Golgi membrane)
Temperature optimum: 37 °C (enzyme assay)
Cloning: Notch alone or Fringe alone expressed in Drosophila SL2 cells or Notch and Fringe co-expressed in Drosophila SL2 cells

Panin, V.M.; Shao, L.; Lei, L.; Moloney, D.J.; Irvine, K.D.; Haltiwanger, R.S. Notch ligands are substrates for protein O-fucosyltransferase-1 and Fringe (2002), J. Biol. Chem., 277, 29945-29952.
Organisms: Drosophila melanogaster, Mammalia
Substrates and products: O-fucose residues on Delta Notch ligand + UDP-GlcNAc -> GlcNAc-beta-1,3-fucitol-Delta Notch (in vitro) [Drosophila melanogaster]; O-fucose residues on Delta Notch ligand + UDP-GlcNAc -> GlcNAc-beta-1,3-fucitol-Delta Notch (rat Delta1 ligand, exogenous expressed in Chinese hamster ovary Lec1 cells, experiment in vivo) [Mammalia]; O-fucose residues on Jagged1 Notch ligand + UDP-GlcNAc -> GlcNAc-beta1,3-fucitol-Jagged1 Notch (human Jagged1 ligand, exogenous expressed in Chinese hamster ovary Lec1 cells, experiment in vivo) [Mammalia]; O-fucose residues on Serrate Notch ligand + UDP-GlcNAc -> ? (in vitro) [Drosophila melanogaster]; UDP-beta-D-GlcNAc + fucosyl-protein -> UDP + O-beta-D-GlcNAc-fucosyl-protein [Drosophila melanogaster, Mammalia]
Temperature optimum: 29 °C (enzyme assay) [Drosophila melanogaster]
Cloning: expressed in Drosophila S2 cells [Drosophila melanogaster]; Manic Fringe stable expressed in Chinese hamster ovary Lec1 cells [Mammalia]

Peterson, R.E.; McClay, D.R. A Fringe-modified Notch signal affects specification of mesoderm and endoderm in the sea urchin embryo (2005), Dev. Biol., 282, 126-137.
Organisms: Lytechinus variegatus
Protein: sea urchin
Natural substrates and products: Notch + UDP-D-GlcNAc -> beta-D-glucosaminyl-Notch + UDP (glycosylation of Notch enables it to activate signaling through binding to Delta ligand required for the specification of secondary mesenchym cells, loss of enzyme delays ectoderm patterning)
Substrates and products: Notch + UDP-D-GlcNAc -> beta-D-glucosaminyl-Notch + UDP (Notch protein is O-fucosylated at serine or threonine residues in the extracellular epidermal growth factor-like repeats, enzyme is O-fucose-specific)
Inhibitors (-): enzyme expression is perturbed by injection of fringe morpholino antisense oligonucleotide resulting in a reduced number of secondary mesenchym cells and altered endoderm and mesoderm specification, as well as decreased and delayed archenteron invagination
Localisation: Golgi apparatus; membrane (apical and surface membranes)
Source tissue: archenteron (invaginated); embryo (expression is relatively constant during germ layer development and occurs in all cells, but becomes restricted during gastrulation); endoderm; distribution, Fringe is expressed in both the signaling and the receiving cells during the first Delta-Notch signal
Variants: enzyme expression is perturbed by injection of fringe morpholino antisense oligonucleotide resulting in a reduced number of secondary mesenchym cells and altered endoderm and mesoderm specification, as well as decreased and delayed archenteron invagination
Cloning: DNA acid sequence determination and analysis, expression as insoluble His-tagged protein in Escherichia coli strain XL1-Blue
Purification: recombinant His-tagged enzyme by nickel affinity chromatography
Names used: beta1,3-N-acetylglucosaminyltransferase

Okajima, T.; Xu, A.; Irvine, K.D. Modulation of notch-ligand binding by protein O-fucosyltransferase 1 and fringe (2003), J. Biol. Chem., 278, 42340-42345.
Organisms: Drosophila melanogaster
Natural substrates and products: Notch + UDP-D-GlcNAc -> beta-D-glucosaminyl-Notch + UDP (enzyme completely inhibits binding of Notch protein to its serrate ligands by capping of O-fucose sites, regulation of enzyme activity via expression level in correspondance to the expression level of protein O-fucosyltransferase)
Substrates and products: Notch + UDP-D-GlcNAc -> beta-D-glucosaminyl-Notch + UDP (Notch protein is O-fucosylated at a serine or threonine residue in the epidermal growth factor-like domain)
pH optimum: 7 (assay at)
Temperature optimum: 30 °C (assay at)
Cloning: overexpression in S2 cells
Names used: FNG

Shao, L.; Moloney, D.J.; Haltiwanger, R. Fringe modifies O-fucose on mouse Notch1 at epidermal growth factor-like repeats within the ligand-binding site and the Abruptex region (2003), J. Biol. Chem., 278, 7775-7782.
Organisms: Drosophila melanogaster
Reaction and mechanism: UDP-beta-D-GlcNAc + PCQNGGS(O-beta-L-fucosyl)-CKDQL = UDP + PCQNGGS(O-D-GlcNAcbeta(1-3)-L-Fucbeta)-CKDQL (mechanism)
Natural substrates and products: Notch + UDP-D-GlcNAc -> beta-D-glucosaminyl-Notch + UDP (enzyme plays a key role in the specification of boundaries during development by modulating the ability of Notch ligands to activate Notch receptors)
Substrates and products: factor VII EGF repeat + UDP-D-GlcNAc -> beta-D-glucosaminyl-factor VII EGF repeat + UDP (Manic fringe modifies O-fucose on mouse Notch1 at extracellular epidermal growth factor-like repeats within the ligand-binding site and the Abruptex region expressed in Lec1 cells); activity on different factor VII EGF repeat containing protein fragments, overview; Notch1 + UDP-D-GlcNAc -> beta-D-glucosaminyl-Notch1 + UDP (Manic fringe modifies O-fucose on mouse Notch1 at extracellular epidermal growth factor-like repeats within the ligand-binding site and the Abruptex region expressed in Lec1 cells)
Names used: beta1,3-N-acetylglusoaminyltransferase; Fringe protein; Manic fringe

Xu, A.; Lei, L.; Irvine, K.D. Regions of Drosophila Notch that contribute to ligand binding and the modulatory influence of Fringe (2005), J. Biol. Chem., 280, 30158-30165.
Organisms: Drosophila melanogaster
Natural substrates and products: Notch + UDP-D-GlcNAc -> beta-D-glucosaminyl-Notch + UDP (Fringe and protein O-fucosyltransferase regulate Notch signaling via binding to cell surface Notch receptors, overview)
Substrates and products: Notch + UDP-D-GlcNAc -> beta-D-glucosaminyl-Notch + UDP (Notch protein is O-fucosylated at a serine or threonine residue in epidermal growth factor-like repeats, identification of glycosylation sites)
Names used: FNG

Yang, L.T.; Nichols, J.T.; Yao, C.; Manilay, J.O.; Robey, E.A.; Weinmaster, G. Fringe glycosyltransferases differentially modulate Notch1 proteolysis induced by Delta1 and Jagged1 (2005), Mol. Biol. Cell, 16, 927-942.
Organisms: Rattus norvegicus
Protein: different enzyme forms, i.e. Radical Fringe, Lunatic Fringe, and Manic Fringe
Natural substrates and products: ligand-receptor interactions and role of fringe glycosylation, regulation of signaling, overview, Fringe proteins do not influence the surface expression of Notch1; Notch + UDP-D-GlcNAc -> beta-D-glucosaminyl-Notch + UDP (different enzyme forms, glycosylation of Notch modulates its binding to different receptors, e.g. binding to Serrate is decreased, while binding to Delta is enhanced, the enzyme thereby inhibits or activates signaling, Fringe proteins differentially modulate ligand-induced proteolysis of Notch1)
Substrates and products: Notch + UDP-D-GlcNAc -> beta-D-glucosaminyl-Notch + UDP
Variants: expression of Radical Fringe, Lunatic Fringe, and Manic Fringe in 293T cells and NIH 3T3 cells leads to increased receptor Delta1 binding and activation of Notch1 signaling, and to suppression of Jagged1-induced signaling by Lunatic and Manic Fringe, overview
Cloning: expression of Radical Fringe, Lunatic Fringe, and Manic Fringe in HEK 293T cells and NIH 3T3 cells
Names used: FNG; fringe glycosyltransferase; Fringe O-fucose-beta1,3-N-acetylglucosaminyltransferase

Correia, T.; Papayannopoulos, V.; Panin, V.; Woronoff, P.; Jiang, J.; Vogt, T.F.; Irvine, K.D. Molecular genetic analysis of the glycosyltransferase Fringe in Drosophila (2003), Proc. Natl. Acad. Sci. USA, 100, 6404-6409.
Organisms: Drosophila melanogaster
Protein: Dsor1 (Q24324)
Natural substrates and products: Notch + UDP-D-GlcNAc -> beta-D-glucosaminyl-Notch + UDP (enzyme modulates signaling through Notch receptors by modifying O-linked fucose on epidermal growth factor-like domains)
Substrates and products: Notch + UDP-D-GlcNAc -> beta-D-glucosaminyl-Notch + UDP (Notch protein is O-fucosylated at a serine or threonine residue in the epidermal growth factor-like domain)
Variants: D327N (EMS mutagenesis, transheterozygote, mutation on allele 14, lethal phenotype); E220K (EMS mutagenesis, transheterozygote, mutation on allele 3, lethal phenotype); G295D (EMS mutagenesis, transheterozygote, mutation on allele L81, lethal phenotype); K196E (EMS mutagenesis, transheterozygote, mutation on allele 11, lethal phenotype); K196N (EMS mutagenesis, transheterozygote, mutation on allele 11, lethal phenotype); L213F (EMS mutagenesis, transheterozygote, mutation on allele L83, lethal phenotype); L398Q (EMS mutagenesis, transheterozygote, mutation on allele 2, phenotype overview); construction and genetic analysis of mutated alleles, several mutants with introduced stop codons, mutant phenotypes analysis, mutants show altered wing vein numbers and structure, overview; S350T (EMS mutagenesis, transheterozygote, mutation on allele 1, lethal phenotype); T184M (EMS mutagenesis, transheterozygote, phenotype overview)
Cloning: gene fng, DNA and amino acid sequence determination and analysis
Names used: beta1,3-N-acetylglucosaminyltransferase; FNG; Fringe protein

Jinek, M.; Conti, E. Eukaryotic expression, purification, crystallization and preliminary X-ray analysis of murine Manic Fringe (2006), Acta Crystallogr. Sect. F, 62, 774-777.
Organisms: Mus musculus
Protein: Mfng (O09008)
Post-translational modification: glycoprotein (presence of two N-linked glycans)
Crystal structure: sitting-drop vapour diffusion method. Abolishing the glycosylation sites by site-directed mutagenesis was necessary in order to obtain orthorhombic crystals that diffracted to 1.8 A resolution. Crystals belonged to space group P2(1)2(1)2. The unit-cell parameters (a = 162.6, b = 41.4, c = 38.8 A) are consistent with the presence of one molecule in the asymmetric unit
Cloning: catalytic domain of murine Manic Fringe is expressed in the baculovirus/insect-cell system as a secreted protein
Purification: recombinant enzyme
Names used: Manic fringe

Althauser, C.; Jordan, K.C.; Deng, W.M.; Ruohola-Baker, H. Fringe-dependent notch activation and tramtrack function are required for specification of the polar cells in Drosophila oogenesis (2005), Dev. Dyn., 232, 1013-1020.
Organisms: Drosophila sp. (in: flies)
Natural substrates and products: Fringe is required for the differentiation of polar cell precursors. Fringe is necessary for generating positional information in localizing a high-affinity interaction between Notch and its ligand Delta, even if a second ligand is not essential
Source tissue: prepolar cell (during Drosophila oogenesis)
Names used: glycosyltransferase Fringe

Thomas, G.B.; van Meyel, D.J. The glycosyltransferase Fringe promotes Delta-Notch signaling between neurons and glia, and is required for subtype-specific glial gene expression (2007), Development, 134, 591-600.
Organisms: Drosophila sp. (in: flies)
Natural substrates and products: the glycosyltransferase Fringe promotes Delta-Notch signaling between neurons and glia, and is required for subtype-specific glial gene expression
Names used: glycosyltransferase Fringe

Arboleda-Velasquez, J.F.; Rampal, R.; Fung, E.; Darland, D.C.; Liu, M.; Martinez, M.C.; Donahue, C.P.; Navarro-Gonzalez, M.F.; Libby, P.; DAmore, P.A.; Aikawa, M.; Haltiwanger, R.S.; Kosik, K.S. CADASIL mutations impair Notch3 glycosylation by Fringe (2005), Hum. Mol. Genet., 14, 1631-1639.
Organisms: Mus musculus
Natural substrates and products: Fringe elongates O-fucose residues on EGF-like repeat 4 and 5 of Notch3. Fringe plays a role in CADASIL pathophysiology
Names used: Lunatic Fringe

Jinek, M.; Chen, Y.W.; Clausen, H.; Cohen, S.M.; Conti, E. Structural insights into the Notch-modifying glycosyltransferase Fringe (2006), Nat. Struct. Mol. Biol., 13, 945-946.
Organisms: Mus musculus
Protein: Mfng (O09008)
Crystal structure: crystal structure of mouse Manic Fringe bound to UDP and Mn2+

Shifley, E.T.; Cole, S.E. Lunatic fringe protein processing by proprotein convertases may contribute to the short protein half-life in the segmentation clock (2008), Biochim. Biophys. Acta, 1783, 2384-2390.
Organisms: Mus musculus
Natural substrates and products: transfers a beta-D-GlcNAc residue from UDP-D-GlcNAc to the fucose residue of a fucosylated protein acceptor
Localisation: Golgi apparatus; secreted protein
Molecular weight: 34100 Da (predicted size of the fully processed, mature fragment); 35000 Da (determined by SDS-PAGE and Western Blot analysis); 43600 Da (predicted size of full-length unprocessed LFNG protein)
Cloning: mouse FRINGE coding sequences are ligated into pcDNA3 for transfection of NIH3T3 cells
Names used: Fringe protein; LFNG; Lunatic Fringe

Okajima, T.; Reddy, B.; Matsuda, T.; Irvine, K.D. Contributions of chaperone and glycosyltransferase activities of O-fucosyltransferase 1 to Notch signaling (2008), BMC Biol., 6, 1-10.
Organisms: Drosophila melanogaster
Natural substrates and products: transfers a beta-D-GlcNAc residue from UDP-D-GlcNAc to the fucose residue of a fucosylated protein acceptor
Source tissue: wing; wing disc
Names used: FNG; N-acetylglucosaminyltransferase

Rampal, R.; Luther, K.B.; Haltiwanger, R.S. Notch signaling in normal and disease States: possible therapies related to glycosylation (2007), Curr. Mol. Med., 7, 427-445.
Organisms: Drosophila melanogaster, Homo sapiens, Mammalia
Natural substrates and products: transfers a beta-D-GlcNAc residue from UDP-D-GlcNAc to the fucose residue of a fucosylated protein acceptor [Drosophila melanogaster, Mammalia, Homo sapiens]
Metals and ions: Mn2+ [Drosophila melanogaster, Mammalia, Homo sapiens]
Activators (+): fringe requires a properly folded EGF repeat modified by O-fucose for its enzymatic activity [Drosophila melanogaster, Mammalia, Homo sapiens]
Localisation: Golgi apparatus [Drosophila melanogaster, Mammalia, Homo sapiens]
Source tissue: eye [Drosophila melanogaster]; leg [Drosophila melanogaster]; oocyte [Drosophila melanogaster]; wing [Drosophila melanogaster]
Application: medicine (the Notch signaling pathway is involved in numerous developmental cascades in mammals, mutations in the pathway have been implicated in a variety of Human diseases, like CADASIL, spondylocostal dysostosis, alagille syndrome, cancer and multiple sclerosis) [Homo sapiens]
Names used: beta-1,3-N-acetylglucosaminyltransferase [Drosophila melanogaster, Mammalia, Homo sapiens]; Dfng [Drosophila melanogaster]

Sato, A.; Tomlinson, A. Dorsal-ventral midline signaling in the developing Drosophila eye (2007), Development, 134, 659-667.
Organisms: Drosophila melanogaster
Natural substrates and products: transfers a beta-D-GlcNAc residue from UDP-D-GlcNAc to the fucose residue of a fucosylated protein acceptor
Activators (+): sloppy-paired transcription factor (Slp)
Inhibitors (-): iroquois transcription factor (Iro)
Source tissue: eye (ventral eye disc cell)
Names used: FNG

Shifley, E.T.; Vanhorn, K.M.; Perez-Balaguer, A.; Franklin, J.D.; Weinstein, M.; Cole, S.E. Oscillatory lunatic fringe activity is crucial for segmentation of the anterior but not posterior skeleton (2008), Development, 135, 899-908.
Organisms: Mus musculus
Natural substrates and products: transfers a beta-D-GlcNAc residue from UDP-D-GlcNAc to the fucose residue of a fucosylated protein acceptor
Names used: LFNG; Lunatic Fringe

Chigira, Y.; Oka, T.; Okajima, T.; Jigami, Y. Engineering of a mammalian O-glycosylation pathway in the yeast Saccharomyces cerevisiae: production of O-fucosylated epidermal growth factor domains (2008), Glycobiology, 18, 303-314.
Organisms: Homo sapiens
Application: synthesis (use of manic fringe in engineering of a mammalian O-glycosylation pathway in the yeast Saccharomyces cerevisiae for production of O-fucosylated epidermal growth factor domains. In the system, manic fringe facilitates the addition of N-acetylglucosamine to the EGF domain from factor IX but not from factor VII)

Xu, A.; Haines, N.; Dlugosz, M.; Rana, N.A.; Takeuchi, H.; Haltiwanger, R.S.; Irvine, K.D. In vitro reconstitution of the modulation of Drosophila Notch-ligand binding by Fringe (2007), J. Biol. Chem., 282, 35153-35162.
Organisms: Drosophila melanogaster
Natural substrates and products: transfers a beta-D-GlcNAc residue from UDP-D-GlcNAc to the fucose residue of a fucosylated protein acceptor
Cloning: full-length, His-tagged FNG is expressed in S2 cells from a pMTHy vector construct
Purification: on a His-Select nickel affinity gel
Names used: FNG; fringe glycosyltransferase

Moran, J.L.; Shifley, E.T.; Levorse, J.M.; Mani, S.; Ostmann, K.; Perez-Balaguer, A.; Walker, D.M.; Vogt, T.F.; Cole, S.E. Manic fringe is not required for embryonic development, and fringe family members do not exhibit redundant functions in the axial skeleton, limb, or hindbrain (2009), Dev. Dyn., 238, 1803-1812.
Organisms: Mus musculus
Function: physiological function (isoform manic fringe expression is not required for embryonic development. Despite significant overlap in expression patterns, there are no obvious synergistic defects in mice in the absence of two, or all three, fringe genes during development of the axial skeleton, limbs, hindbrain, and cranial nerves)

Nikolaou, N.; Watanabe-Asaka, T.; Gerety, S.; Distel, M.; Koester, R.W.; Wilkinson, D.G. Lunatic fringe promotes the lateral inhibition of neurogenesis (2009), Development, 136, 2523-2533.
Organisms: Danio rerio
Function: physiological function (Lfng is required cell autonomously in neural epithelial cells to limit the amount of neurogenesis and to maintain progenitors. Lfng is not required for the role of Notch in interneuronal fate choice, which is mediated by Notch1a. The expression of Lfng does not require Notch activity, but rather is regulated downstream of proneural genes that are widely expressed by neural progenitors)
Expression: the expression of Lfng does not require Notch activity, but rather is regulated downstream of proneural genes that are widely expressed by neural progenitors
Source tissue: epithelial cell (Lfng is required cell autonomously in neural epithelial cells to limit the amount of neurogenesis and to maintain progenitors); hindbrain (isoform lunatic fringe Lfng is expressed by progenitors in neurogenic regions and downregulated in cells that have initiated neuronal differentiation)
Names used: LFNG

Tan, J.B.; Xu, K.; Cretegny, K.; Visan, I.; Yuan, J.S.; Egan, S.E.; Guidos, C.J. Lunatic and manic fringe cooperatively enhance marginal zone B cell precursor competition for delta-like 1 in splenic endothelial niches (2009), Immunity, 30, 254-263.
Organisms: Mus musculus
Function: physiological function (isoforms lunatic fringe and manic fringe cooperatively enhance the Delta-like-1-Notch2 interaction to promote splenic marginal zone B cell development)

Luther, K.B.; Schindelin, H.; Haltiwanger, R.S. Structural and mechanistic insights into lunatic fringe from a kinetic analysis of enzyme mutants (2009), J. Biol. Chem., 284, 3294-3305.
Organisms: Mus musculus
Protein: Mfng (O09008) (isoform lunatic fringe)
Substrates and products: p-nitrophenyl-alpha-L-fucose + UDP-beta-D-GlcNAc -> GlcNAc-beta-1,3-fucitol + p-nitrophenol + UDP
Inhibitors (-): UDP; UMP
Ki: 0.011 mM for UDP (wild-type, pH 6.8, 37°C); 0.096 mM for UMP (wild-type, pH 6.8, 37°C)
KM: 0.00116 mM for p-nitrophenyl-alpha-L-fucose (mutant S168V, pH 6.8, 37°C); 0.0109 mM for p-nitrophenyl-alpha-L-fucose (wild-type, pH 6.8, 37°C); 0.0177 mM for p-nitrophenyl-alpha-L-fucose (mutant G254A, pH 6.8, 37°C); 0.0182 mM for p-nitrophenyl-alpha-L-fucose (mutant H171D, pH 6.8, 37°C); 0.0204 mM for p-nitrophenyl-alpha-L-fucose (mutant S168A, pH 6.8, 37°C); 0.0277 mM for p-nitrophenyl-alpha-L-fucose (mutant A175V, pH 6.8, 37°C); 0.0343 mM for UDP-beta-D-GlcNAc (mutant S168A, pH 6.8, 37°C); 0.03633 mM for p-nitrophenyl-alpha-L-fucose (mutant E237A, pH 6.8, 37°C); 0.0379 mM for UDP-beta-D-GlcNAc (wild-type, pH 6.8, 37°C); 0.0497 mM for UDP-beta-D-GlcNAc (mutant S168V, pH 6.8, 37°C); 0.0507 mM for p-nitrophenyl-alpha-L-fucose (mutant H171A, pH 6.8, 37°C); 0.0577 mM for p-nitrophenyl-alpha-L-fucose (mutant I233A, pH 6.8, 37°C); 0.0595 mM for p-nitrophenyl-alpha-L-fucose (mutant S228T, pH 6.8, 37°C); 0.0609 mM for UDP-beta-D-GlcNAc (mutant H171D, pH 6.8, 37°C); 0.0614 mM for p-nitrophenyl-alpha-L-fucose (mutant A235Y, pH 6.8, 37°C); 0.0707 mM for UDP-beta-D-GlcNAc (mutant A175V, pH 6.8, 37°C); 0.111 mM for p-nitrophenyl-alpha-L-fucose (mutant C290S, pH 6.8, 37°C); 0.113 mM for p-nitrophenyl-alpha-L-fucose (mutant L229Q, pH 6.8, 37°C); 0.1177 mM for p-nitrophenyl-alpha-L-fucose (mutant S228A, pH 6.8, 37°C); 0.129 mM for p-nitrophenyl-alpha-L-fucose (mutant F251Y, pH 6.8, 37°C)
kcat: 0.08 s-1 for UDP-beta-D-GlcNAc (wild-type, pH 6.8, 37°C)
Variants: A175V (short loop mutant); A235Y (long loop mutant); C290S (active site mutant to short loop side of residue D289); D288A (active site mutant to short loop side of residue D289, activity too low to measure); D289E (active site mutant, catalytically inactive); E237A (long loop mutant); F251S (active site mutant, catalytically inactive); F251Y (active site mutant to short loop side of residue D289); G254A (active site mutant to short loop side of residue D289); G334H (donor specificity mutant, 94.6% of wild-type UDP-beta-D-GlcNAc utilization, 78.0% of wild-type UDP-Glc utilization); H171A (short loop mutant); H171D (short loop mutant); H313A (donor specificity mutant, 6.2% of wild-type UDP-beta-D-GlcNAc utilization, 75.9% of wild-type UDP-Glc utilization); H313A/G334H (donor specificity mutant, 3.1% of wild-type UDP-beta-D-GlcNAc utilization, 34.7% of wild-type UDP-Glc utilization); I233A (long loop mutant); L176A (short loop mutant); L229Q (long loop mutant); L314R (donor specificity mutant, 21.7% of wild-type UDP-beta-D-GlcNAc utilization, 119.5% of wild-type UDP-Glc utilization); S128V (short loop mutant); S168A (short loop mutant); S228A (active site mutant to short loop side of residue D289); S228L (active site mutant, catalytically inactive); s228T (active site mutant to short loop side of residue D289); S228Y (active site mutant, catalytically inactive); S312T (donor specificity mutant, 1.9% of wild-type UDP-beta-D-GlcNAc utilization, 18.1% of wild-type UDP-Glc utilization); T253A (active site mutant, catalytically inactive)

Xu, K.; Nieuwenhuis, E.; Cohen, B.; Wang, W.; Canty, A.; Danska, J.; Coultas, L.; Rossant, J.; Wu, M.; Piscione, T.; Nagy, A.; Gossler, A.; Hicks, G.; Hui, C.; Henkelman, R.; Yu, L.; Sled, J.; Gridley, T.; Egan, S. Lunatic Fringe-mediated Notch signaling is required for lung alveogenesis (2010), Am. J. Physiol. Lung Cell Mol. Physiol., 298, L45-L56.
Organisms: Mus musculus
Protein: Lfng (O09010) (gene lfng)
Function: malfunction (deletion of gene lfng impairs myofibroblast differentiation and alveogenesis, alveolar developmental defect in Lfng mutants with altered elastogenesis and collagen deposition in Lfng mutant lungs, phenotype, overview); physiological function (Lunatic Fringe, Lfng, is a beta1-3 N-acetylglucosamine transferase that modifies Notch receptors to facilitate their activation by Delta-like (Dll1/4) ligands, Lfng functions to enhance Notch-dependent induction of myofibroblast differentiation during embryonic lung development in the mouse)
Source tissue: lung (Lfng is expressed in the distal lung during saccular development); myofibroblast
Names used: LFNG; Lunatic Fringe

Yuan, J.S.; Tan, J.B.; Visan, I.; Matei, I.R.; Urbanellis, P.; Xu, K.; Danska, J.S.; Egan, S.E.; Guidos, C.J. Lunatic Fringe prolongs Delta/Notch-induced self-renewal of committed alphabeta T-cell progenitors (2011), Blood, 117, 1184-1195.
Organisms: Mus musculus
Function: malfunction (impact of Lfng deficiency on beta-selection, decreasing Lfng expression during the DN3-DP transition minimizes the potent leukemogenic potential of Notch1 signaling); Lfng overexpression enhances proliferative expansion of DN3 and DN4 thymocytes in response to Delta-like ligands in vitro. Lfng overexpression augments binding of Delta-like 1 and Delta-like 4 by double negative and double positive thymocytes; physiological function (Fringe proteins are glycosyltransferases that add N-acetylglucosamine to O-fucose moieties to the extracellular domains of Notch receptors. In the immune system, Lunatic Fringe, Lfng, plays a key role in the early stages of T-lymphocyte development, critically enhancing DL4/Notch1-dependent suppression of alternative B-lineage potential and promoting T-lineage specification. Furthermore, Lfng and Manic Fringe cooperatively enhance DL1-induced Notch2 activation to promote marginal zone B-cell development. Lfng enhances Notch1 activation by Delta-like 4 to promote Notch1-dependent T-lineage commitment of thymus-seeding progenitors. Lfng temporally sustains Delta-like-induced Notch1 signaling to prolong proliferative self-renewal of pre-DP thymocytes. Pre-TCR signaling greatly augments Notch trophic functions to promote robust proliferation of pre-double positive progenitors. In the absence of DL/Notch signaling, pre-TCR expressing progenitors rapidly atrophy and differentiate into double positive thymocytes)
Localisation: Golgi apparatus
Source tissue: spleen; thymocyte (Lfng continues to be highly expressed after thymus-seeding progenitors develop into T cell-committed DN2 (CD117+ CD25+) and then DN3a (CD117- CD25+) pro-T cells, overview); thymus
Names used: LFNG; Lunatic Fringe

Rana, N.A.; Haltiwanger, R.S. Fringe benefits: functional and structural impacts of O-glycosylation on the extracellular domain of Notch receptors (2011), Curr. Opin. Struct. Biol., 21, 583-589.
Organisms: Drosophila melanogaster, Mus musculus
Natural substrates and products: O-GlcNAc is added to Notch by an enzymatic activity distinct from the well-known nuclear/cytoplasmic O-GlcNAc transferase, OGT, EC 2.4.1.255 [Drosophila melanogaster, Mus musculus]; [Notch]-fucose + UDP-alpha-D-N-acetylglucosamine -> [Notch]-(3-O-beta-D-N-acetylglucosaminyl)fucose + UDP [Drosophila melanogaster, Mus musculus]
Function: malfunction (eliminating any of three highly conserved O-fucose sites at EGF 12, 26, or 27 within mouse Notch1 alters the activity in cell-based Notch signaling assays. EGF 12 is part of the ligand-binding region of Notch, a mouse line carrying a point mutation in the O-fucosylation site of EGF 12 in endogenous Notch1 shows loss of this site which results in a mild Notch phenotype with defects in T cell development) [Mus musculus]; metabolism (O-GlcNAc is added to Notch by an enzymatic activity distinct from the well-known nuclear/cytoplasmic O-GlcNAc transferase, OGT, EC 2.4.1.255. The structure GlcNAcbeta1-3Fucalpha1-OSer/Thr can be further elongated in mammals to the tetrasaccharide by sequential action of a beta1-4galactosyltransferase and an alpha2-3 or alpha2-6sialyltransferase) [Mus musculus]; Fringe elongation to the GlcNAc-beta1,3-fucose causes a significant conformational shift of several residues within the O-fucose consensus region. This may provide a mechanism for how Fringe modification indirectly exerts its effects on Notch activity at EGF 12 [Mus musculus]; physiological function (the O-fucose and O-glucose glycans on Notch occur at specific consensus sequences within the context of EGF repeats, which make up the majority of the Notch extracellulr domain. O-GlcNAc modification, a third form of O-glycosylation, occurs on EGF repeats, on hydroxy amino acids between the fifth and sixth conserved Cys of an EGF repeat. Similar to O-fucosylation, the major effect of Fringe-mediated O-fucose elongation appears to be modulation of Notch-ligand binding, whereby Delta activation of Notch is potentiated, while signaling via Serrate is inhibited. GlcNAc is the terminal sugar added to O-fucose residues on Drosophila Notch, and the disaccharide is sufficient for observing a Fringe effect, In vitro extension to trisaccharide causes no change in in vitro ligand binding as assessed in vitro) [Drosophila melanogaster]; physiological function (the O-fucose and O-glucose glycans on Notch occur at specific consensus sequences within the context of EGF repeats, which make up the majority of the Notch extracellulr domain. O-GlcNAc modification, a third form of O-glycosylation, occurs on EGF repeats, on hydroxy amino acids between the fifth and sixth conserved Cys of an EGF repeat. Similar to O-fucosylation, the major effect of Fringe-mediated O-fucose elongation appears to be modulation of Notch-ligand binding, whereby Delta activation of Notch is potentiated, while signaling via Serrate is inhibited. Mammalian Fringe modification also alters ligand binding. Elongation beyond GlcNAc to the trisaccharide (Galbeta1-4GlcNAcbeta1-3-Fucosealpha1-O-Ser/Thr) is necessary to see a Fringe effect in a mammalian cell system) [Mus musculus]